A compound

Properties
  Formula: C17H29N3O12P2
  Exact mass: 529.1226
  Mol weight: 529.37

Reactions
  S-Adenosyl-L-methionine + dTDP-4-amino-2,3,4,6-tetradeoxy-D-glucose <=> S-Adenosyl-L-homocysteine + this compound (R11452, EC 2.1.1.324)
  S-Adenosyl-L-methionine + this compound <=> S-Adenosyl-L-homocysteine + dTDP-D-forosamine (R11453, EC 2.1.1.324)

The compound described above: dTDP-4-(methylamino)-2,3,4,6-tetradeoxy-D-glucose
KEGG compound C21395
Also called: dTDP-4-(methylamino)-2,3,4,6-tetradeoxy-alpha-D-erythro-hexopyranose

Cross-references
  PubChem: 328082938
